surf6 (ZFIN:ZDB-GENE-040426-1333)
GO-CAM causal activity model. Organism: Danio rerio.

Annotated activities:
- surf6 acts causally upstream of or within heart development [mutant phenotype: PMID 19652097]